References for The Alginate Export Porin (AEP) Family (TC 1.B.13)
============================================================

Manilla-Pérez, E., C. Reers, M. Baumgart, S. Hetzler, R. Reichelt, U. Malkus, R. Kalscheuer, M. Wältermann, and A. Steinbüchel. (2010). Analysis of lipid export in hydrocarbonoclastic bacteria of the genus Alcanivorax: identification of lipid export-negative mutants of Alcanivorax borkumensis SK2 and Alcanivorax jadensis T9. J. Bacteriol. 192: 643-656.
Rehm, B.H., G. Boheim, J. Tommassen, and U.K. Winkler. (1994). Overexpression of algE in Escherichia coli: subcellular localization, purification, and ion channel properties. J. Bacteriol. 176: 5639-5647.
Rehm, B.H.A. (1996). The Azotobacter vinelandii gene algJ encodes an outer-membrane protein presumably involved in export of alginate. Microbiol. 142: 873-880.
Rehman ZU. and Rehm BH. (2013). Dual roles of Pseudomonas aeruginosa AlgE in secretion of the virulence factor alginate and formation of the secretion complex. Appl Environ Microbiol. 79(6):2002-11.